EC 7.6.2.3: ABC-type glutathione-S-conjugate transporter

Other names: glutathione-S-conjugate-translocating ATPase; multidrug resistance-associated protein 1; YBT1 (gene name); YCF1 (gene name)
Class: Translocases (EC 7.-.-.-) > Catalysing the translocation of other compounds (EC 7.6.-.-) > Linked to the hydrolysis of a nucleoside triphosphate (EC 7.6.2.-)
Reaction catalysed:
- an S-substituted glutathione(in) + ATP + H2O = an S-substituted glutathione(out) + ADP + phosphate + H(+)
Rhea reactions: an S-substituted glutathione(in) + ATP + H2O = an S-substituted glutathione(out) + ADP + phosphate + H(+) (RHEA:19121)
Comments:
- A eukaryotic ATP-binding cassette (ABC) type transporter that mediates the transport of glutathione-S-conjugates.
- The mammalian enzyme, which also transports some glucuronides, exports the substrates out of the cell, while plant and fungal transporters export them into the vacuole.
- Over-expression confers resistance to anticancer drugs by their efficient exportation in glutathione-S-conjugate form.
Cofactors recorded on its proteins: Mg(2+) (5)

Swiss-Prot proteins (30 in 10 organisms):
- Bos taurus (Bovine): ABCC1 (Q8HXQ5), ABCC4 (A0AAA9T569)
- Canis lupus familiaris (Dog) (Canis familiaris): ABCC1 (Q6UR05)
- Gallus gallus (Chicken): ABCC1 (Q5F364)
- Homo sapiens (Human): ABCC1 (P33527), ABCC2 (Q92887), ABCC3 (O15438), ABCC4 (O15439), ABCC6 (O95255), ABCC10 (Q5T3U5), ABCC11 (Q96J66), RALBP1 (Q15311)
- Macaca fascicularis (Crab-eating macaque) (Cynomolgus monkey): ABCC1 (Q864R9)
- Mus musculus (Mouse): Abcc1 (O35379), Abcc2 (Q8VI47), Abcc3 (B2RX12), Abcc4 (E9Q236), Abcc6 (Q9R1S7), Abcc10 (Q8R4P9), Ralbp1 (Q62172)
- Oryctolagus cuniculus (Rabbit): ABCC2 (Q28689)
- Rattus norvegicus (Rat): Abcc1 (Q8CG09), Abcc2 (Q63120), Abcc3 (O88563), Abcc4 (F1M3J4), Abcc6 (O88269), Ralbp1 (Q62796)
- Saccharomyces cerevisiae (strain ATCC 204508 / S288c) (Baker's yeast): YCF1 (P39109), YOR1 (P53049)
- Xenopus laevis (African clawed frog): ralbp1-a (Q9PT60)
